sulfur oxygenase/reductase
KEGG ortholog K16952
Symbol: sor
EC: 1.13.11.55

Reactions catalysed:
  4 Sulfur + 4 H2O + Oxygen <=> 2 Hydrogen sulfide + 2 Sulfite (R07365)

Pathways:
  Sulfur metabolism (map00920)
  Metabolic pathways (map01100)
  Microbial metabolism in diverse environments (map01120)
  Sulfur cycle (map01320)

Functional classification:
  Enzymes > 1. Oxidoreductases > 1.13  Acting on single donors with incorporation of molecular oxygen (oxygenases) > 1.13.11  With incorporation of two atoms of oxygen > 1.13.11.55  sulfur oxygenase/reductase
  Photosynthetic and chemosynthetic capacities [br01620.html] > KEGG modules to phenotypes

Cross-references:
  GO: 0033755

References:
  Kletzin A. Molecular characterization of the sor gene, which encodes the sulfur oxygenase/reductase of the thermoacidophilic Archaeum Desulfurolobus ambivalens. J Bacteriol 174:5854-9 (1992) PMID:1522063
  Urich T et al. Identification of core active site residues of the sulfur oxygenase reductase from Acidianus ambivalens by site-directed mutagenesis. FEMS Microbiol Lett 248:171-6 (2005) doi:10.1016/j.femsle.2005.05.031
